Organism: Paracidovorax citrulli (strain AAC00-1) (Acidovorax citrulli)

Member: Elongation factor P, gene efp (Aave_1648), UniProt A1TMP7
  Location: Cytoplasm
  Function: Involved in peptide bond synthesis. Stimulates efficient translation and peptide-bond synthesis on native or reconstituted 70S ribosomes in vitro. Probably functions indirectly by altering the affinity of the ribosome for aminoacyl-tRNA, thus increasing their reactivity as acceptors for peptidyl transferase.
  Evidence for the pathway: by sequence model

Pathway: polypeptide chain elongation (protein biosynthesis) in Paracidovorax citrulli (strain AAC00-1) (Acidovorax citrulli).
